Pentose Phosphate Pathway in Escherichia coli ABU 83972
Subsystem of iECABU_c1320, a genome-scale metabolic model of Escherichia coli ABU 83972. It holds 12 reactions and 13 genes.

1. Glucose 6-phosphate dehydrogenase, EC 1.1.1.363, 1.1.1.49
   D-Glucose 6-phosphate + NADP+ <-> 6-phospho-D-glucono-1,5-lactone + H+ + NADPH  (cytosol)
   Genes: zwf

2. 6-phosphogluconolactonase, EC 3.1.1.31
   6-phospho-D-glucono-1,5-lactone + H2O -> 6-Phospho-D-gluconate + H+  (cytosol)
   Genes: ybhE

3. 6-phosphogluconate dehydratase, EC 4.2.1.12
   6-Phospho-D-gluconate -> 2-Dehydro-3-deoxy-D-gluconate 6-phosphate + H2O  (cytosol)
   Genes: edd

4. 2-dehydro-3-deoxy-phosphogluconate aldolase, EC 4.1.2.14, 4.1.2.55
   2-Dehydro-3-deoxy-D-gluconate 6-phosphate -> Glyceraldehyde 3-phosphate + Pyruvate  (cytosol)
   Genes: eda

5. Transaldolase, EC 2.2.1.2
   Glyceraldehyde 3-phosphate + Sedoheptulose 7-phosphate <-> D-Erythrose 4-phosphate + D-Fructose 6-phosphate  (cytosol)
   Genes: talA or talB

6. Sedoheptulose 1,7-bisphosphate D-glyceraldehyde-3-phosphate-lyase, EC 4.1.2.13
   Sedoheptulose 1,7-bisphosphate <-> Dihydroxyacetone phosphate + D-Erythrose 4-phosphate  (cytosol)
   Genes: fbaA

7. Transketolase, EC 2.2.1.1
   D-Erythrose 4-phosphate + D-Xylulose 5-phosphate <-> D-Fructose 6-phosphate + Glyceraldehyde 3-phosphate  (cytosol)
   Genes: tktB

8. Transketolase, EC 2.2.1.1
   Alpha-D-Ribose 5-phosphate + D-Xylulose 5-phosphate <-> Glyceraldehyde 3-phosphate + Sedoheptulose 7-phosphate  (cytosol)
   Genes: tktB

9. Phosphofructokinase (s7p), EC 2.7.1.11
   ATP + Sedoheptulose 7-phosphate -> ADP + H+ + Sedoheptulose 1,7-bisphosphate  (cytosol)
   Genes: pfkA

10. Phosphogluconate dehydrogenase, EC 1.1.1.44, 1.1.1.351
   6-Phospho-D-gluconate + NADP+ -> CO2 + NADPH + D-Ribulose 5-phosphate  (cytosol)
   Genes: gnd

11. Ribulose 5-phosphate 3-epimerase, EC 5.1.3.1
   D-Ribulose 5-phosphate <-> D-Xylulose 5-phosphate  (cytosol)
   Genes: rpe

12. Ribose-5-phosphate isomerase, EC 5.3.1.6
   Alpha-D-Ribose 5-phosphate <-> D-Ribulose 5-phosphate  (cytosol)
   Genes: rpiA or rpiB

Genes: eda, edd, fbaA, zwf, gnd, pfkA, ybhE, rpe, rpiA, rpiB, talA, talB, tktB